One subsystem of OptFlux repository model AraGEM, a genome-scale metabolic model of Arabidopsis thaliana: 1 reaction and 9 genes.

- Ferulate + NADPH + H+_c + Oxygen_c → 5-Hydroxyferulate + NADP+ + H2O_c in the cytosol. ferulate-5-hydroxylase (EC 1.14.-.-, 1.14.13.-), encoded by CYP98A8 [AT1G74540] or CYP98A9 [AT1G74550] or CYP98A3 [AT2G40890] or AT3G24200 or DWF4 [AT3G50660] or BETA-OHASE 1 [AT4G25700] or FAH1 [AT4G36220] or CYP84A4 [AT5G04330] or BETA-OHASE 2 [AT5G52570].

Subsystem: Sinapyl alcohol)) Phenylpropanoid biosynthesis